Type: natural product

Targets:
AKT serine/threonine kinase 1 [AKT1] (inhibitor, inhibition; pIC50 5.1; human; PMID 29695636)
AKT serine/threonine kinase 2 [AKT2] (inhibitor, inhibition; pIC50 5.1; human; PMID 29695636)
BB3 receptor [BRS3] (agonist, selective; pEC50 6.6; human; PMID 35405616)
NLRP3 [NLRP3] (inhibitor, inhibition; pKd 7.3; human; PMID 29959312)

Ligand: oridonin